Pathway figure: Toll-like receptors, adapter proteins, and signaling molecules
Paper: Toll-like Receptors in the Vascular System: Sensing the Dangers Within. Styliani Goulopoulou, et al. Pharmacol Rev. 2016 Jan;68(1):142-167. PMC4709508, Fig. 3
Automatic matches of the figure's words to Homo sapiens gene names (unchecked): TLR2, TLR1, TLR6, TLR5, TLR4, TLR9, MYD88, TIRAP, IRF3, TLR8, TLR7, TLR3, TRAF6

Caption: Toll-like receptors, adapter proteins, and signaling molecules. With the exception of TLR3, all TLRs recruit the adapter protein, myeloid differentiation primary response gene 88 (MyD88). In addition, TLRs 1, 2, 4, and 6 recruit the adapters cluster of differentiation 14 (CD14, not shown), which is required for lipopolysaccharide (LPS) binding, and Toll-Interleukin 1 receptor domain containing adaptor protein (TIRAP), which links the conserved C-terminal intracellular Toll/interleukin-1 receptor (TIR) domain with MyD88. In the MyD88-dependent pathway, the MyD88 recruits interleukin 1 receptor-associated kinase (IRAK), which interacts with the adapter protein tumor necrosis factor-receptor-associated factor 6 (TRAF6) and provides a link to nuclear factor kappa-light-chain-enhancer of activated B cells (NF-κB) translocation. The MyD88-dependent pathway also facilitates expression of mitogen-activated protein kinase (MAPK) and transcription factors, such as interferon regulatory factors (IRFs), driving the production of proinflammatory mediators, including cytokines and chemokines. Activation of TLR3 initiates the TIR-domain-containing adapter-inducing interferon-β (TRIF)-dependent pathway, whereas TLR4 can signal via either MyD88-dependent or TRIF-dependent pathways requiring the additional linker adaptor TRIF-related adaptor molecule (TRAM) to associate with TRIF. In the TRIF-dependent pathway, TRIF interacts with TRAF3 to activate IRF3 initiating IFN-β production, which is the hallmark of the host innate response to viral infection.
